MNXR205767: reaction in the MetaNetX namespace

Reaction: Fatty-Acid-Ld-Tg1-Pool (MNXM1563674) [side 1] = Fatty-Acid-Ld-Tg1-Pool (MNXM1563674) [side 2]
Mass and charge balanced. Transport between compartments.
Compounds:
- Fatty-Acid-Ld-Tg1-Pool (MNXM1563674; vmhM:HC02065), CHO2*, charge 0, SMILES [*]C(=O)O

The same reaction in each source database:
- VMH HMR_9672: Fatty-Acid-Ld-Tg1-Pool [lysosome] => Fatty-Acid-Ld-Tg1-Pool [cytosol]
